MNXR121606: tRNA(Ile)-lysidine synthetase

Reaction: diphosphate + 2 H(+) + AMP + a lysidine34 in tRNAIle2 = L-lysine + a cytidine34 in tRNAIle2 + ATP
Mass and charge balanced.
Compounds:
- diphosphate (MNXM11; chebi:33019), HO7P2, charge -3, SMILES [H]OP(=O)([O-])OP(=O)([O-])[O-]
- H(+) (MNXM1; mnx:PROTON), H, charge 1, SMILES [H+]
- AMP (MNXM728294; chebi:456215), C10H12N5O7P, charge -2, SMILES NC1=NC=NC2=C1N=CN2[C@@H]1O[C@H](COP(=O)([O-])[O-])[C@@H](O)[C@H]1O
- a lysidine34 in tRNAIle2 (MNXM732096; metacycM:Lysidine-tRNA-Ile2), C15H23N5O12P2*2, charge -2, SMILES [*]OP(=O)([O-])OC[C@H]1O[C@@H](N2C=CC(=N)N=C2NCCCC[C@H]([NH3+])C(=O)[O-])[C@H](O)[C@@H]1OP(=O)([O-])O[*]
- L-lysine (MNXM1364268; chebi:32551), C6H15N2O2, charge 1, SMILES [NH3+]CCCC[C@H]([NH3+])C(=O)[O-]
- a cytidine34 in tRNAIle2 (MNXM147973; metacycM:Cytidine-34-tRNAIle2), C9H11N3O11P2*2, charge -2, SMILES [*]OP(=O)([O-])OC[C@H]1O[C@@H](N2C=CC(N)=NC2=O)[C@H](O)[C@@H]1OP(=O)([O-])O[*]
- ATP (MNXM3; chebi:30616), C10H12N5O13P3, charge -4, SMILES NC1=NC=NC2=C1N=CN2[C@@H]1O[C@H](COP(=O)([O-])OP(=O)([O-])OP(=O)([O-])[O-])[C@@H](O)[C@H]1O
EC numbers: 6.3.4.19 (tRNA(Ile)-lysidine synthetase)

The same reaction in each source database:
- MetaCyc RXN-1961: a cytidine34 in tRNAIle2 + L-lysine + ATP => a lysidine34 in tRNAIle2 + AMP + diphosphate + 2 H+
